Drug: Mepacrine (INN)
KEGG drug D08179
Also called: Quinacrin

Properties:
- Formula: C23H30ClN3O
- Exact mass: 399.2077
- Mol weight: 399.95

Efficacy:
- Antimalarial, Antiprotozoal

Classification:
- Anatomical Therapeutic Chemical (ATC) classification > P ANTIPARASITIC PRODUCTS, INSECTICIDES AND REPELLENTS > P01 ANTIPROTOZOALS > P01A AGENTS AGAINST AMOEBIASIS AND OTHER PROTOZOAL DISEASES > P01AX Other agents against amoebiasis and other protozoal diseases > P01AX05 Mepacrine
- Antimicrobials > Antiparasitics > Agents against Amebiasis and other antiprotozoals > Others

Comment:
- Acridine derivative
- Same as: C07339
- ATC code: P01AX05
- Chemical structure group: DG01012

Cross-references:
- CAS: 83-89-6
- PubChem: 96024869
- LigandBox: D08179
- NIKKAJI: J3.877F
